MNXR122073: RXN-7883.c

Reaction: all-trans-beta-carotene + 2 O2 = 4,9-dimethyldodeca-2,4,6,8,10-pentaenedial + 2 beta-ionone
Mass and charge balanced.
EC numbers: 1.14.99.-

The same reaction in each source database:
- ModelSEED rxn24496 (RXN-7883.c): 2 O2 + beta-Carotene = 2 beta-Ionone + 4,9-dimethyldodeca-2,4,6,8,10-pentaene-1,12-dial
- ModelSEED rxn28373 (RXN-7883.e): 2 O2 + beta-Carotene = 2 beta-Ionone + 4,9-dimethyldodeca-2,4,6,8,10-pentaene-1,12-dial
- ModelSEED rxn28374 (RXN-7883.v): 2 O2 + beta-Carotene = 2 beta-Ionone + 4,9-dimethyldodeca-2,4,6,8,10-pentaene-1,12-dial
